AMP biosynthesis via de novo pathway in Caldicellulosiruptor bescii (strain ATCC BAA-1888 / DSM 6725 / KCTC 15123 / Z-1320) (Anaerocellum thermophilum)

Class: Purine metabolism

Sub-pathway: AMP from IMP
Step 1 of 2: Adenylosuccinate synthetase, gene purA (Athe_0046), UniProt B9MLK0, EC 6.3.4.4
  IMP + L-aspartate + GTP = N(6)-(1,2-dicarboxyethyl)-AMP + GDP + phosphate + 2 H(+) [RHEA:15753]
  Cofactors: Mg(2+)
  Location: Cytoplasm
  Function: Plays an important role in the de novo pathway of purine nucleotide biosynthesis. Catalyzes the first committed step in the biosynthesis of AMP from IMP.
  Evidence for the pathway: by sequence model
